# PTPRU (protein tyrosine phosphatase receptor type U)

Organism: Homo sapiens
Source: DEPOD

Protein substrates and sites (2):
- CTNNB1 (catenin beta 1): (in vivo); PMID 12501215, 16574648
- EGFR (epidermal growth factor receptor): (in vitro); PMID 8870675
